# Glutathione S-transferase Mu 2 (gene GSTM2, UniProt P28161, HMDBP00808, locus 1p13.3); also called GST class-mu 2, GSTM2-2

Organism: Homo sapiens
Type: enzyme
EC: 2.5.1.18
Location: Cytoplasm
General function: Involved in glutathione transferase activity
Specific function: Conjugation of reduced glutathione to a wide number of exogenous and endogenous hydrophobic electrophiles.
Domains: GST_C (PF00043), GST_N (PF02798)

## Reactions
RX+Glutathione = HX+R-S-glutathione (experimental data)
RX+Glutathione = Halide + R-S-Glutathione (experimental data; R03522)
Naphthalene epoxide + Glutathione = (1R)-Hydroxy-(2R)-glutathionyl-1,2-dihydronaphthalene (experimental data; R07002)
(1S,2R)-Naphthalene 1,2-oxide + Glutathione = (1R)-Glutathionyl-(2R)-hydroxy-1,2-dihydronaphthalene (experimental data; R07003)
(1S,2R)-Naphthalene 1,2-oxide + Glutathione = (1S)-Hydroxy-(2S)-glutathionyl-1,2-dihydronaphthalene (experimental data; R07004)
1-Nitronaphthalene-7,8-oxide + Glutathione = 1-Nitro-7-hydroxy-8-glutathionyl-7,8-dihydronaphthalene (experimental data; R07023)
1-Nitronaphthalene-7,8-oxide + Glutathione = 1-Nitro-7-glutathionyl-8-hydroxy-7,8-dihydronaphthalene (experimental data; R07024)
1-Nitronaphthalene-5,6-oxide + Glutathione = 1-Nitro-5-hydroxy-6-glutathionyl-5,6-dihydronaphthalene (experimental data; R07025)
1-Nitronaphthalene-5,6-oxide + Glutathione = 1-Nitro-5-glutathionyl-6-hydroxy-5,6-dihydronaphthalene (experimental data; R07026)
Bromobenzene-3,4-oxide + Glutathione = 3,4-Dihydro-3-hydroxy-4-S-glutathionyl bromobenzene (experimental data; R07069)
Bromobenzene-2,3-oxide + Glutathione = 2,3-Dihydro-2-S-glutathionyl-3-hydroxy bromobenzene (experimental data; R07070)
Benzo[a]pyrene-4,5-oxide + Glutathione = 4,5-Dihydro-4-hydroxy-5-S-glutathionyl-benzo[a]pyrene (experimental data; R07083)
reaction R07084 (experimental data)
2,2-Dichloroacetaldehyde + Glutathione = S-(2,2-Dichloro-1-hydroxy)ethyl glutathione (experimental data; R07091)
reaction R07092 (experimental data)
reaction R07093 (experimental data)
2-(S-Glutathionyl)acetyl chloride + Glutathione = 2-(S-Glutathionyl)acetyl glutathione + Hydrochloric acid (experimental data; R07094)
reaction R07100 (experimental data)
reaction R07113 (experimental data)
reaction R07116 (experimental data)
reaction R08280 (experimental data)
2,3-Epoxyaflatoxin B1 + Glutathione = Aflatoxin B1exo-8,9-epoxide-GSH (experimental data; R09409)

## Pathways
Chemical carcinogenesis - DNA adducts (map05204); Drug metabolism - cytochrome P450 (map00982); Glutathione metabolism (map00480); Metabolism of xenobiotics by cytochrome P450 (map00980)

## Associated metabolites
Glutathione (PMID 17490601, 17523921, 17553661, 17498936, 17604895); Sulfate; Water; Hydrochloric acid; Naphthalene epoxide; (1R)-Hydroxy-(2R)-glutathionyl-1,2-dihydronaphthalene; (1S,2R)-Naphthalene 1,2-oxide; (1R)-Glutathionyl-(2R)-hydroxy-1,2-dihydronaphthalene; (1S)-Hydroxy-(2S)-glutathionyl-1,2-dihydronaphthalene; 1-Nitronaphthalene-7,8-oxide; 1-Nitro-7-hydroxy-8-glutathionyl-7,8-dihydronaphthalene; 1-Nitro-7-glutathionyl-8-hydroxy-7,8-dihydronaphthalene; 1-Nitronaphthalene-5,6-oxide; 1-Nitro-5-hydroxy-6-glutathionyl-5,6-dihydronaphthalene; 1-Nitro-5-glutathionyl-6-hydroxy-5,6-dihydronaphthalene; Bromobenzene-3,4-oxide; 3,4-Dihydro-3-hydroxy-4-S-glutathionyl bromobenzene; Bromobenzene-2,3-oxide; 2,3-Dihydro-2-S-glutathionyl-3-hydroxy bromobenzene; Benzo[a]pyrene-4,5-oxide; 4,5-Dihydro-4-hydroxy-5-S-glutathionyl-benzo[a]pyrene; Benzo[a]pyrene-7,8-diol; 7,8-Dihydro-7-hydroxy-8-S-glutathionyl-benzo[a]pyrene; 2,2-Dichloroacetaldehyde; S-(2,2-Dichloro-1-hydroxy)ethyl glutathione; 1,1-Dichloroethylene epoxide; 2-(S-Glutathionyl)acetyl chloride; Chloroacetyl chloride; S-(2-Chloroacetyl)glutathione; 2-(S-Glutathionyl)acetyl glutathione; Trichloroethylene; S-(1,2-Dichlorovinyl)glutathione; 1,2-Dibromoethane; Hydrogen Ion; Glutathione episulfonium ion; Bromide; 2-Bromoacetaldehyde; S-(Formylmethyl)glutathione; Aldophosphamide; 4-Glutathionyl cyclophosphamide; 2,3-Epoxyaflatoxin B1; Aflatoxin B1exo-8,9-epoxide-GSH

## Gene Ontology
Biological process: glutathione metabolic process; positive regulation of ryanodine-sensitive calcium-release channel activity; negative regulation of ryanodine-sensitive calcium-release channel activity; xenobiotic catabolic process; relaxation of cardiac muscle; regulation of skeletal muscle contraction by regulation of release of sequestered calcium ion; regulation of cardiac muscle contraction by regulation of the release of sequestered calcium ion; cellular response to caffeine; nitrobenzene metabolic process; cellular detoxification of nitrogen compound
Cellular component: sarcoplasmic reticulum
Function: transferase activity, transferring alkyl or aryl (other than methyl) groups; transferase activity; glutathione transferase activity; catalytic activity
Molecular function: glutathione binding; glutathione transferase activity
Process: metabolic process

## References
PMID 15489334, PMID 2034681, PMID 8373352, PMID 8182750